Pathway: isopentenyl diphosphate biosynthesis via DXP pathway
Organism: Exiguobacterium artemiae (strain DSM 17290 / CCUG 55495 / CIP 109462 / JCM 13490 / 255-15) (Exiguobacterium sibiricum)

Class: Isoprenoid biosynthesis

Sub-pathway: isopentenyl diphosphate from 1-deoxy-D-xylulose 5-phosphate
Step 1 of 6: 1-deoxy-D-xylulose 5-phosphate reductoisomerase, gene dxr (Exig_1845), UniProt B1YI70, EC 1.1.1.267
  1-deoxy-D-xylulose 5-phosphate + NADPH + H(+) => 2-C-methyl-D-erythritol 4-phosphate + NADP(+) [RHEA:13717]
  Cofactors: Mg(2+), Mn(2+)
  Function: Catalyzes the NADPH-dependent rearrangement and reduction of 1-deoxy-D-xylulose-5-phosphate (DXP) to 2-C-methyl-D-erythritol 4-phosphate (MEP).
  Evidence for the pathway: by sequence model
Step 3 of 6: 4-diphosphocytidyl-2-C-methyl-D-erythritol kinase, gene ispE (Exig_0038), UniProt B1YGP2, EC 2.7.1.148
  4-CDP-2-C-methyl-D-erythritol + ATP = 4-CDP-2-C-methyl-D-erythritol 2-phosphate + ADP + H(+) [RHEA:18437]
  Function: Catalyzes the phosphorylation of the position 2 hydroxy group of 4-diphosphocytidyl-2C-methyl-D-erythritol.
  Evidence for the pathway: by sequence model
Step 5 of 6: 4-hydroxy-3-methylbut-2-en-1-yl diphosphate synthase (flavodoxin), gene ispG (Exig_0854), UniProt B1YLA2, EC 1.17.7.3
  (2E)-4-hydroxy-3-methylbut-2-enyl diphosphate + oxidized [flavodoxin] + H2O + 2 H(+) = 2-C-methyl-D-erythritol 2,4-cyclic diphosphate + reduced [flavodoxin] [RHEA:43604]
  Cofactors: [4Fe-4S] cluster
  Evidence for the pathway: by sequence model
Step 6 of 6: 4-hydroxy-3-methylbut-2-enyl diphosphate reductase, gene ispH (Exig_0836), UniProt B1YL84, EC 1.17.7.4
  isopentenyl diphosphate + 2 oxidized [2Fe-2S]-[ferredoxin] + H2O = (2E)-4-hydroxy-3-methylbut-2-enyl diphosphate + 2 reduced [2Fe-2S]-[ferredoxin] + 2 H(+) [RHEA:24488]
  dimethylallyl diphosphate + 2 oxidized [2Fe-2S]-[ferredoxin] + H2O = (2E)-4-hydroxy-3-methylbut-2-enyl diphosphate + 2 reduced [2Fe-2S]-[ferredoxin] + 2 H(+) [RHEA:24825]
  Cofactors: [4Fe-4S] cluster
  Evidence for the pathway: by sequence model
